Possible Homo sapiens genes, matched automatically to the figure's text: BCR, CD19, PTEN, LYN, SYK, BTK, PLCG2, MDM2, GSK3B, MTOR

Caption: Antigen binding activates the BCR pathway through recruitment and activation of Lyn/Syk, which phosphorylates tyrosine residues on CD19, Nck and BCAP. PI3K regulatory subunit is recruited to the cell membrane by docking to BCAP and CD19 leading to the activation of p110δ. Activated PI3K phosphorylates PIP2 into PIP3. PIP3 recruits and activates PH domain containing signaling molecules including AKT and PDK1. AKT activates various downstream effectors such as MDM2 and mTOR, whereas it inhibits the functions of FOXO and GSK-3β upon phosphorylation. Activation of the BCR pathway also leads to BTK and MAPK pathways activation. BTK initiates a transduction cascade leading to the activation of PLCγ2, intracellular calcium release, PKC activation and initiation of NF-κB transcriptional program. This process is facilitated through interaction with PIP3 at PH domain to recruit BTK and PLCγ2 to the cell membrane. P on various molecules indicates that they are phosphorylated. Solid arrows indicates recruitment and/or activation, dotted arrows indicate interaction through PH domain, and inhibitory signs indicates inhibition.
Paper: Idelalisib: First-in-Class PI3K Delta Inhibitor for the Treatment of Chronic Lymphocytic Leukemia, Small Lymphocytic Leukemia, and Follicular Lymphoma. Qingshan Yang, et al. Clin Cancer Res. ;21(7):1537-1542. PMC4523214, F1
Pathway figure: Idelalisib: First-in-Class PI3K Delta Inhibitor for the Treatment of Chronic Lymphocytic Leukemia, Small Lymphocytic Leukemia, and Follicular Lymphoma
